Ethinyl Estradiol
Sparidae, Comparative Toxicogenomics Database, MeSH D004997

Ethinyl Estradiol binds to protein:
- ESR1, ESR2 (PMID 19913605)
